GSK-3 as potential target for therapeutic intervention in cancer
GSK-3 as potential target for therapeutic intervention in cancer. James A. McCubrey, et al. Oncotarget. 2014 May;5(10):2881-2911. PMC4102778, F3

Some of the regulatory interactions between GSK-3 and Ras/PI3K/PTEN/Akt/mTOR and Ras/Raf/MEK/ERK pathways are indicated. An activated growth factor receptor is indicated in blue. Ras and Rheb are indicated in dark blue ovals. IRS1, Shc, Grb2, Sos and beta-catenin are indicated in orange ovals. Kinases are indicated in green ovals with the exception of GSK-3beta which is indicated in a red oval. The p85 regulatory subunit of PI3K is indicated in a green oval. The phosphatases which inhibit steps in this pathway are indicated in black octagons. The phosphatases PP2A and PP1 which may activate GSK-3 are indicated in yellow octagons. NF1, TSC1 and TSC2 are indicated in black squares. PIP2 and PIP3 are indicated in yellow ovals. The mTORC1 inhibitor is indicated in a red octagon. The AMPK activator Metformin is indicated in a green octagon. mTOR interacting proteins which positively regulate mTOR activity are indicated in yellow ovals. mTOR interacting proteins which negatively regulate mTOR activity are indicated in black ovals. Transcription factors activated by either ERK or Akt phosphorylation are indicated in yellow diamonds. The FKHR transcription factor that is inactivated by Akt phosphorylation is indicated by a black diamond and a white P in a black circle. FKHR is also activated by GSK-3beta phosphorylation which is indicated by a white P in a red circle. beta-catenin is indicated in an orange oval. mRNA initiation factors and proteins associated with the ribosome are indicated in magenta ovals. mTORC1 phosphorylates the unc-51-like kinase 1 (ULK1) which results in the suppression of autophagy. ULK1 is indicated in a black oval. In contrast, AMPK activates both ULK1 and autophagy as well as TSC activity. Proteins involved in the regulation of translation are indicated in purple ovals. Red arrows indicate activating events in pathways. Black arrows indicate inactivating events in pathway. Activating phosphorylation events are depicted in red circles with Ps with a black outlined circle. Inactivating phosphorylation events are depicted in black circles with Ps with a red outlined circle. This figure is provided to give the reader an idea of the complex interactions of GSK-3 with various signaling molecules in the Ras/PI3K/PTEN/Akt/mTOR and Ras/Raf/MEK/ERK pathways which are key in regulating cellular proliferation survival and often become dysregulated in cancer.

Automatic matches of the figure's words to Homo sapiens gene names (unchecked): GRB2, IRS1, PTEN, PDK1, TSC2, TSC1, RHEB, DEPTOR, MTOR, RICTOR, ULK1, RPS6, EIF4B, EIF4E
